Curated chemical-gene interactions, Comparative Toxicogenomics Database
Organism: Nilaparvata lugens

Effects on cell and tissue processes:
- [clothianidin results in decreased response to insecticide] which results in decreased susceptibility to the compound, in Body Regions (PMID 30765055)
- [nitenpyram results in decreased response to insecticide] which results in decreased susceptibility to the compound (PMID 31153474)
- [sulfoxaflor results in decreased response to insecticide] which results in decreased susceptibility to the compound, in Tissues (PMID 30488546)

Compound: Thiamethoxam (MeSH D000077922)
